LN229
Organism: Homo sapiens
Source: CSPA celltype, cell type

Members (355):
ABCB1, ABCC1, ABCC2, ACP2, ADAM10, ADCY9, ADGRA2, ADGRA3, ADGRE2, ADGRE5, ADGRF5, ADGRG1, ADGRG6, ALCAM, AMIGO1, AMIGO2, ANO6, ANPEP, ANTXR1, APLP1, APLP2, APMAP, ASPH, ATG9A, ATP1B1, ATP1B3, ATP6AP1, ATP6V0A1, ATRN, AXL, B4GALT3, B4GAT1, BCAM, BGN, BSG, BST2, BTN2A1, C1orf159, CA12, CACHD1, CACNA2D1, CADM1, CADM4, CALU, CAPNS1, CCDC126, CD109, CD274, CD276, CD44
CD46, CD47, CD55, CD58, CD59, CD63, CD69, CD82, CD96, CDH2, CELSR1, CELSR3, CEMIP2, CHST12, CLDND1, CLMP, CLPTM1, CLTC, CLU, CNNM2, COL6A1, COL6A2, COL6A3, CPD, CPM, CSPG4, CSPG5, CTSD, DCBLD1, DCBLD2, DISP2, DMTF1, DPP4, DSG2, ECE1, EEF1A1, EFNB1, EFNB3, EGFR, ELFN2, ELOVL4, EMC1, EMILIN1, ENPEP, EPHA2, EPHB2, EPHB4, ERAP2, ERBB2, F2R
F3, FAM174B, FAM234A, FAT1, FBN1, FGFRL1, FKBP10, FKRP, FN1, FOLR1, GALNT11, GAPDH, GBA1, GDPD5, GGT1, GGT5, GLG1, GLT8D1, GLT8D2, GNPTAB, GOLIM4, GOLM1, GOLM2, GPC1, GPR107, GUSB, HEG1, HLA-DPA1, HLA-DPB1, HLA-DRA, HNRNPK, HS2ST1, HSP90B1, HSPA8, HSPD1, HYAL2, HYOU1, ICAM1, ICAM5, ICOSLG, IFNAR1, IFNAR2, IFNGR1, IGF1R, IGF2R, IGSF3, IGSF8, IL10RB, IL17RA, IL27RA
IL6ST, INSR, ITGA1, ITGA2, ITGA3, ITGA5, ITGA6, ITGAV, ITGB1, JAG1, JAM2, KIRREL1, L1CAM, LAMB1, LAMC1, LAMP1, LAMP2, LGALS3BP, LMAN2, LMF2, LNPEP, LRP1, LRP4, LRRC4B, LRRC8A, LSAMP, LTBP1, LTBR, M6PR, MCAM, MERTK, MFAP3, MFAP4, MFGE8, MGAT5, MICA, MICB, MILR1, MME, MMP13, MPZL1, MPZL2, MRC2, MYOF, NAALADL2, NCR3LG1, NCSTN, NECTIN1, NECTIN3, NEO1
NPTN, NRCAM, NRP1, NRP2, NT5E, NUP210, OSMR, P3H1, PA2G4, PACC1, PCDH18, PCDH7, PCDHGB1, PCDHGC3, PCYOX1, PDGFRA, PDGFRB, PFN1, PGAP6, PIEZO1, PIGS, PLAU, PLAUR, PLD3, PLOD1, PLOD3, PLXNA1, PLXNB1, PLXNB2, PLXND1, PPIB, PRNP, PROCR, PRSS23, PTGER2, PTGFRN, PTGS2, PTK7, PTPRF, PTPRG, PTPRJ, PTPRK, PTPRM, PTPRS, PVR, QSOX2, RAB5C, RCN1, RFNG, RPL18
RPL19, RPL27A, RPL3, RPL32, RPL35, RPL35A, RPL37A, RTN4R, RYK, S1PR2, S1PR3, SCARB1, SCARB2, SCN4B, SDK1, SEL1L, SEMA3A, SEMA4B, SEMA4D, SEZ6L2, SGCB, SGCZ, SIRPA, SLC11A2, SLC12A6, SLC12A9, SLC14A1, SLC19A1, SLC1A3, SLC1A4, SLC1A5, SLC22A4, SLC22A5, SLC26A2, SLC29A1, SLC2A1, SLC2A4, SLC36A4, SLC39A10, SLC39A14, SLC39A6, SLC3A2, SLC44A2, SLC45A4, SLC46A1, SLC4A7, SLC5A3, SLC6A6, SLC6A9, SLC7A1
SLC7A2, SLCO4A1, SLITRK6, SORL1, SORT1, SPPL2A, SPPL2B, SSR2, ST3GAL4, STT3A, STT3B, SUN2, SUSD2, SUSD5, SV2A, SYPL1, TEK, TENM3, TFPI, TFRC, THBD, THBS1, THY1, TIMP1, TM9SF1, TM9SF3, TMED4, TMED7, TMED9, TMEM132A, TMEM181, TMEM26, TMEM30A, TMEM63B, TMEM87A, TMEM87B, TMX3, TNFRSF21, TNFSF18, TSPAN13, TSPAN3, TSPAN6, TTYH3, TXNDC15, TYRO3, UGGT1, ULBP2, UQCRC2, VASN, VCAM1
VDAC2, WNT5A, XRCC6, YBX1, ZNF844